Reaction: H(+) (MNXM1) + isopimara-7,15-dienal (MNXM734844) + NADPH (MNXM738702) = NADP(+) (MNXM5) + levopimaradienol (MNXM734877)
Mass and charge balanced.
Compounds:
- H(+) (MNXM1; mnx:PROTON), H, charge 1, SMILES [H+]
- isopimara-7,15-dienal (MNXM734844; chebi:52485), C20H30O, charge 0, SMILES C=C[C@@]1(C)CC[C@H]2C(=CC[C@@H]3[C@]2(C)CCC[C@@]3(C)C=O)C1
- NADPH (MNXM738702; chebi:57783), C21H26N7O17P3, charge -4, SMILES NC(=O)C1=CN([C@@H]2O[C@H](COP(=O)([O-])OP(=O)([O-])OC[C@H]3O[C@@H](N4C=NC5=C4N=CN=C5N)[C@H](OP(=O)([O-])[O-])[C@@H]3O)[C@@H](O)[C@H]2O)C=CC1
- NADP(+) (MNXM5; chebi:58349), C21H25N7O17P3, charge -3, SMILES NC(=O)C1=CC=C[N+]([C@@H]2O[C@H](COP(=O)([O-])OP(=O)([O-])OC[C@H]3O[C@@H](N4C=NC5=C4N=CN=C5N)[C@H](OP(=O)([O-])[O-])[C@@H]3O)[C@@H](O)[C@H]2O)=C1
- levopimaradienol (MNXM734877; metacycM:CPD-8705), C20H32O, charge 0, SMILES CC(C)C1=CC[C@H]2C(=C1)CCC1[C@](C)(CO)CCC[C@@]12C

The same reaction in each source database:
- ModelSEED: NADP + levopimaradienol = NADPH + H+ + Isopimaradienal

Names: alcohol dehydrogenase [NAD(P)+]; ALCOHOL-DEHYDROGENASE-NADP+-RXN.c.metaexp.CPD-8705_CPD-8728_NADP_NADPH; alcohol dehydrogenase [NAD(P)]; alcohol:NAD(P)+ oxidoreductase; aldehyde reductase (NADPH/NADH); retinal reductase; alcohol dehydrogenase [NAD(P)(+)]
EC numbers: 1.1.1.71 (alcohol dehydrogenase [NAD(P)(+)])
Source identifiers: ModelSEED rxn36254
MetaNetX MNXR181580
